One subsystem of Bordbar2011_TissueSpecific-Myocyte_MetablicNetwork (BioModels MODEL1111070002), a genome-scale metabolic model of Homo sapiens: 17 reactions and 16 genes.

1. glucose-6-phosphatase
   D-Glucose 6-phosphate + H2O → D-Glucose + Phosphate  (endoplasmic_reticulum)
   Genes: NM_001081686.1 or NM_000151.1 or NM_021176.1 or NM_138387.2

2. glucose 6-phosphate dehydrogenase, endoplasmic reticulum, EC 1.1.1.363, 1.1.1.49
   D-Glucose 6-phosphate + NADP+ → 6-phospho-D-glucono-1,5-lactone + H+ + NADPH  (endoplasmic_reticulum)
   Genes: NM_004285.3

3. 6-phosphogluconolactonase, endoplasmic reticulum, EC 3.1.1.31
   6-phospho-D-glucono-1,5-lactone + H2O → 6-Phospho-D-gluconate + H+  (endoplasmic_reticulum)
   Genes: NM_004285.3

4. phosphogluconate dehydrogenase, endoplasmic reticulum
   6-Phospho-D-gluconate + NADP+ → CO2 + NADPH + D-Ribulose 5-phosphate  (endoplasmic_reticulum)

5. ribulose 5-phosphate 3-epimerase, endoplasmic reticulum
   D-Ribulose 5-phosphate ⇌ D-Xylulose 5-phosphate  (endoplasmic_reticulum)

6. transketolase, endoplasmic reticulum
   alpha-D-Ribose 5-phosphate + D-Xylulose 5-phosphate ⇌ Glyceraldehyde 3-phosphate + Sedoheptulose 7-phosphate  (endoplasmic_reticulum)

7. transaldolase, endoplasmic reticulum
   Glyceraldehyde 3-phosphate + Sedoheptulose 7-phosphate ⇌ D-Erythrose 4-phosphate + D-Fructose 6-phosphate  (endoplasmic_reticulum)

8. transketolase, endoplasmic reticulum
   D-Erythrose 4-phosphate + D-Xylulose 5-phosphate ⇌ D-Fructose 6-phosphate + Glyceraldehyde 3-phosphate  (endoplasmic_reticulum)

9. ribose-5-phosphate isomerase, endoplasmic reticulum
   alpha-D-Ribose 5-phosphate ⇌ D-Ribulose 5-phosphate  (endoplasmic_reticulum)

10. glucose 6-phosphate dehydrogenase
   D-Glucose 6-phosphate + NADP+ ⇌ 6-phospho-D-glucono-1,5-lactone + H+ + NADPH  (cytoplasm)
   Genes: NM_000402.2 or NM_001042351.1

11. 6-phosphogluconolactonase, EC 3.1.1.31
   6-phospho-D-glucono-1,5-lactone + H2O → 6-Phospho-D-gluconate + H+  (cytoplasm)
   Genes: NM_012088.2

12. phosphogluconate dehydrogenase
   6-Phospho-D-gluconate + NADP+ → CO2 + NADPH + D-Ribulose 5-phosphate  (cytoplasm)
   Genes: NM_002631.2

13. ribulose 5-phosphate 3-epimerase, EC 5.1.3.1
   D-Ribulose 5-phosphate ⇌ D-Xylulose 5-phosphate  (cytoplasm)
   Genes: NM_199229.1 or NM_006916.1

14. transketolase, EC 2.2.1.1
   alpha-D-Ribose 5-phosphate + D-Xylulose 5-phosphate ⇌ Glyceraldehyde 3-phosphate + Sedoheptulose 7-phosphate  (cytoplasm)
   Genes: NM_032136.3 or NM_001064.1 or NM_012253.2

15. transaldolase
   Glyceraldehyde 3-phosphate + Sedoheptulose 7-phosphate ⇌ D-Erythrose 4-phosphate + D-Fructose 6-phosphate  (cytoplasm)
   Genes: NM_006755.1

16. transketolase, EC 2.2.1.1
   D-Erythrose 4-phosphate + D-Xylulose 5-phosphate ⇌ D-Fructose 6-phosphate + Glyceraldehyde 3-phosphate  (cytoplasm)
   Genes: NM_001064.1 or NM_012253.2 or NM_032136.3

17. ribose-5-phosphate isomerase, EC 5.3.1.6
   alpha-D-Ribose 5-phosphate ⇌ D-Ribulose 5-phosphate  (cytoplasm)
   Genes: NM_144563.2

Genes: NM_001081686.1, NM_000151.1, NM_021176.1, NM_138387.2, NM_004285.3, NM_000402.2, NM_001042351.1, NM_002631.2, NM_012088.2, NM_199229.1, NM_006916.1, NM_144563.2, NM_006755.1, NM_032136.3, NM_001064.1, NM_012253.2

Subsystem: Pentose Phosphate Pathway